PAICS: pathway-derived functional interactions
Reactome functional interaction network. Organism: Homo sapiens.

- PAICS is acted on by [expression control] MYC.